Mitochondria as a signaling hub in PCOS
Mitochondria and polycystic ovary syndrome: The role of ferroptosis, inflammasomes, and endoplasmic reticulum stress. Xinyi Zhang, et al. Int J Biol Sci. 2026;22(9). PMC13182538, F1

Mitochondria as a signaling hub in PCOS. Mitochondrial damage is primarily associated with mitochondrial oxidative stress, metabolic dysfunction, and quality control disorders. Clinical and basic studies show that PCOS exhibits an oxidative and antioxidative stress responses imbalance: the level of ROS and H2O2 emissions increase, accompanied by a decrease in oxygen consumption and GSH levels, which may be alleviated by metformin. Mitochondria-ROS-SOD1/Nrf2, Nrf2-Foxo1-ROS, and ROS/p38/JNK pathways have been reported in PCOS models. PCOS patients also exhibit reduced ATP content and decreased glycolysis that could by regulated by follicular fluid-derived exosomal miR-143-3p/miR-155-5p; glycolysis-associated gene level downregulation including GLUT1, LDHA, PFK, and HK1; and decreased mitochondrial oxidative phosphorylation levels regulated by SIRT3. Mitochondrial quality control disorder in PCOS including mitochondrial biogenesis decreases regulation by PGC-1α, TFAM, SIRT1/3, Foxo1, REV-ERBs, and MAPK; mtDNA copy number decreases; mitochondrial fission increase regulated by DRP1, p-DRP1 (Ser616/637), Fis1, and MFF; mitochondrial fusion decrease regulated by MFN2; mitophagy increase regulated by PINK/Parkin pathway, CISD2, and SIRT1, and decrease regulated by HIF-1α/BNIP3 pathway. This figure was created by Biorender (https://biorender.com/)

Text mining of the figure suggests these Homo sapiens genes: FOXO1, SOD1, HK1, LDHA, SIRT3, CISD2, SIRT1, BNIP3, PINK1, SIRT2, NRF1, TFAM, MFF, FIS1, MFN2
